Pathway figure: Hallmarks of DNA damage following heavy-ion irradiation
Paper: Clustered DNA double-strand break formation and the repair pathway following heavy-ion irradiation. Yoshihiko Hagiwara, et al. J Radiat Res. 2019 Jan;60(1):69-79. PMC6373698, Fig. 6
Automatic matches of the figure's words to Homo sapiens gene names (unchecked): RPA3, RPA1, LARGE1, RPA2

Caption: Hallmarks of DNA damage following heavy-ion irradiation. Schematic diagram for how heavy-ion irradiation induced complex DNA lesions and chromosome rearrangements led to cell death or senescence-like growth arrest (SLGA). (1) High-LET heavy-ion radiation causes clustered DSBs along the particle track. (2) In addition, high-LET heavy-ion radiation causes complex DNA lesions, which contain DSBs, SSBs and/or base damage within 1–2 helical turns. These types of damage are rarely observed in X-ray–irradiated cells. (3) We identified the formation of clustered DSBs at the chromosome boundaries along the particle track. The formation of clustered DSBs at the chromosome boundaries can be a critical risk for chromosomal rearrangements such as dicentrics, translocations and large deletions. The two major types of deletion (i.e. interstitial deletion and terminal deletion) are induced by IR. Small chromosome fragments are produced following interstitial deletion if multiple DSBs in close proximity occur in a single chromosome. Because these fragments can be recognized as DSBs and are not readily repaired, the persistent fragments activate cell cycle checkpoint arrest, apoptosis, or SLGA. High-LET radiation produces such interstitial deletion-derived fragments more frequently than X-ray irradiations, because clustered DSBs are generated along the particle track. In general, chromosome rearrangements including dicentrics, translocations and large deletions induce cell death or SLGA in the first mitosis or after the mitosis. In contrast, interstitial deletions, followed by the formation of fragments, cause cell death and/or SLGA in non-dividing cells. In future work, it will be important to elucidate the impact of complex DNA lesions on cell fate, i.e. whether a high level of resection or the existence of unrepairable damage due to complex DNA lesions affects chromosome rearrangement, cell death and SLGA.
